KE5: Altered circulating reproductive hormones
Key event 2390, AOP-Wiki

Level of organisation: Organ
Upstream events: KE1: Altered steroidogenesis (gene/protein level)
Downstream events: Reduced fertility / fecundity

Part of:
- organic UV filter and its Photoproducts reproductive toxicity pathways (AOP 616, as key event)